D-Alanine metabolism in Xanthomonas oryzae
Subsystem of Konduru2020 - Genome-scale metabolic reconstruction and in silico analysis of rice leaf blight pathogen, Xanthomonas oryzae (BioModels MODEL1912100001), a genome-scale metabolic model of Xanthomonas oryzae. It holds 2 reactions and 3 genes.

1. Alanine racemase (ALAR), EC 5.1.1.1
   L-Alanine <-> D-Alanine  (cytosol or cell or cytosol)
   Genes: XOO0694

2. D-alanine-D-alanine ligase (reversible) (ALAALAr), EC 6.3.2.4
   2 D-Alanine + ATP -> ADP + D-Alanyl-D-alanine + H+ + Phosphate  (cytosol or cell or cytosol)
   Genes: XOO0352 or XOO3824

Genes: XOO0694, XOO0352, XOO3824